Class: nuclear hormone receptor

Ligands:
- Endogenous: cortisol (agonist; pIC50 7.3-8.0; human; PMID 8282004, 10611474, 10747884)
- Endogenous: corticosterone (agonist, non-selective; pIC50 7.2; mouse; PMID 8282004, 10611474, 10747884)
- Endogenous: deoxycorticosterone (agonist; pIC50 7.2; human; PMID 8282004, 10747884)
- Approved drug: beclometasone (agonist, full agonist, selective; pKi 8.4; human)
- Approved drug: betamethasone (agonist, full agonist, selective; pIC50 8.1; human)
- Approved drug: budesonide (agonist, selective; pEC50 7.9; human; PMID 21880489)
- Approved drug: budesonide (agonist, non-selective; pEC50 7.4; human; PMID 28937774)
- Approved drug: ciclesonide (agonist, selective; pKi 7.4; human; PMID 15878996)
- Approved drug: clobetasol propionate (agonist, selective; pKi 9.2; human)
- Approved drug: desoximetasone (agonist, selective; pKi 8.9; human)
- Approved drug: dexamethasone (agonist, non-selective; pIC50 8.1-9.0; human; PMID 8282004, 10611474, 10747884)
- Approved drug: diflorasone diacetate (agonist, selective; pKi 8.5; human)
- Approved drug: difluprednate (agonist, selective; human; PMID 21182429)
- Approved drug: flunisolide (agonist, selective; pKi 8.6; human)
- Approved drug: fluocinolone acetonide (agonist, selective; pIC50 8.5; human)
- Approved drug: fluocinonide (agonist, selective; pIC50 8.3; human)
- Approved drug: fluorometholone (agonist, selective; pKi 8.8; human)
- Approved drug: fluticasone (agonist, selective; human)
- Approved drug: fluticasone propionate (agonist, selective; pIC50 9.3; human; PMID 10633034)
- Approved drug: fluticasone propionate (agonist, non-selective; pEC50 8.1; human; PMID 28937774)
- Approved drug: methylprednisolone (agonist, selective; pKi 8.3; human)
- Approved drug: mometasone (agonist; human)
- Approved drug: prednisolone (agonist, full agonist, selective; pIC50 7.8; human; PMID 10747884)
- Approved drug: prednisolone (agonist, full agonist; pIC50 8.1; human; PMID 29424542)
- Approved drug: prednisolone (agonist, full agonist; pKi 8.6; human; PMID 11520196)
- Approved drug: prednisone (agonist, full agonist, selective; pKi 6.3; human)
- Approved drug: triamcinolone (agonist, selective; pIC50 7.7; human; PMID 10747884)
- Approved drug: triamcinolone acetonide (agonist, selective; pIC50 8.2; human; PMID 7472274, 7583234)
- Approved drug: mifepristone (antagonist, non-selective; pKd 9.4; human; PMID 8282004, 3560943)
- Approved drug: relacorilant (antagonist; pKi 8.1; human; PMID 28368581)
- Approved drug: vamorolone (binding, selective; human; PMID 24014378, 23498916)
- ABBV-3373 (agonist; pIC50 8.5; human; PMID 36394224)
- AZD2906 (agonist; pEC50 8.9; human; PMID 29424542)
- AZD9567 (agonist, partial agonist, selective; pEC50 8.0; human; PMID 29424542)
- AZD9567 (agonist, partial agonist, selective; pIC50 8.4; human; PMID 29424542)
- BI 653048 (agonist; pIC50 7.2; human; PMID 25516791)
- C108297 (agonist, selective; pKi 9.1; human; PMID 18226897)
- CpdA (parent molecule) (agonist; pIC50 8.2; mouse; PMID 16243974)
- GSK866 (agonist, selective; pIC50 8.5; human; PMID 18952422)
- LEO 134310 (agonist, selective; pEC50 7.8; human; PMID 35087193)
- ORG 214007-0 (agonist, partial agonist; pKi 8.7; human; PMID 23152771)
- ORG 214007-0 (agonist, partial agonist; pEC50 8.3; human; PMID 23152771)
- RU26988 (agonist, selective; unknown)
- RU28362 (agonist, selective; human)
- ZK216348 (agonist, selective; pIC50 7.7; human; PMID 14694204)
- [3H]dexamethasone (agonist; human)
- benzodrocortisone (agonist, non-selective; human)
- compound 17 [PMID: 29741897] (agonist; pKi 9.1; human; PMID 29741897)
- dagrocorat (agonist, partial agonist; pIC50 8.9; human)
- fosdagrocorat (agonist, partial agonist; pIC50 7.1; human)
- mapracorat (agonist, selective; human; PMID 19422381)
- velsecorat (agonist; pEC50 9.1; human; PMID 28937774)
- AZD5423 (antagonist; pIC50 10.3; human; PMID 28937774)
- ORIC-101 (antagonist; pIC50 8.2; human; PMID 30091920)
- ZK112993 (antagonist, selective; human)
- dazucorilant (antagonist; pKi 9.6; human; PMID 28368581)
- miricorilant (antagonist, selective; pKi 8.1; human; PMID 23131342)
- onapristone (antagonist, selective; pIC50 7.6; human; PMID 12781198)

Rank order of potency: cortisol, corticosterone >> aldosterone, deoxycortisone (Human)
Rank order of potency: cortisol, corticosterone >> aldosterone, deoxycortisone (Mouse)
Rank order of potency: cortisol, corticosterone >> aldosterone, deoxycortisone (None)

Target: Glucocorticoid receptor
Family: 3C. 3-Ketosteroid receptors
Genes: human NR3C1; mouse Nr3c1; rat Nr3c1